Absorptive cream (JP18)
KEGG drug D05354
Also called: Absorptive ointment

[Properties]
  Component: White petrolatum, Cetanol, White beeswax, Sorbitan sesquioleate, Lauromacrogol, Methyl parahydroxybenzoate, Propyl parahydroxybenzoate, Purified water

[Efficacy]
  Pharmaceutic aid (ointment base, emulsion)

[Classification]
  Therapeutic category of drugs in Japan > 7  Agents not mainly for therapeutic purpose > 71  Dispensing medicines > 712  Ointment bases > 7122  Emulsion bases
  Risk category of Japanese OTC drugs > Third-class OTC drugs > Inorganic and organic chemicals > Absorptive ointment
  Drugs listed in the Japanese Pharmacopoeia > Chemicals

[Comment]
  Therapeutic category: 7122
  Product: D05354<JP>

[Cross-references]
  PubChem: 17398289
  » Japanese version   » Back
